Organism: Homo sapiens
Location: Single-pass type I membrane protein; Single-pass type I membrane protein; Basolateral cell membrane; Apical cell membrane; Endosome; Single- pass type I membrane protein; multivesicular body membrane
General function: Involved in receptor activity
Specific function: Receptor which may mediate L-selectin-dependent lymphocyte rollings. Binds SELL in a calcium dependent manner. Binds lymphocyte
Domains: V-set (PF07686)

## Associated metabolites
Calcium

## References
PMID 15489334, PMID 16625196, PMID 12975309, PMID 15340161, PMID 16876123

Protein: CMRF35-like molecule 9 (gene CD300LG, UniProt Q6UXG3, HMDBP07614, locus 17q21.31); also called CD300 antigen-like family member G, CD300g antigen, CLM-9, TREM-4, Triggering receptor expressed on myeloid cells 4